Recon3D flux-consistent model: Citric acid cycle
Organism: Homo sapiens
20 reactions and 28 genes.

reaction | equation | compartment | EC | gene rule | PMID
ATP-Citrate Lyase | ATP + CoA + Citrate -> ADP + Orthophosphate + Acetyl Coenzyme A + Oxaloacetate | cytosol | 2.3.3.8 | ACLY or ACLY | 2295639
Malate Dehydrogenase | NAD+ + (S)-Malate <-> H+ + NADH + Oxaloacetate | cytosol | 1.1.1.37 | MDH1B or MDH1 | 15565635, 9933076
Isocitrate Dehydrogenase (NADP+) | NADP+ + Isocitric Acid -> 2-Oxoglutarate + CO2 + NADPH | peroxisome | 1.1.1.42 | IDH1 | 10521434
Succinate Dehydrogenase | FAD + Succinate <-> FADH2 + Fumarate | mitochondrion | 1.3.99.1 | SDHA and SDHD and SDHC and SDHB | 6945861
Fumarase, Mitochondrial | H2O + Fumarate <-> (S)-Malate | mitochondrion | 4.2.1.2 | FH | 16774737, 17111171, 17111172
Malate Dehydrogenase, Mitochondrial | NAD+ + (S)-Malate <-> H+ + NADH + Oxaloacetate | mitochondrion | 1.1.1.37 | MDH2 or MDH1 | 15565635, 9933076
Citrate Synthase | H2O + Acetyl Coenzyme A + Oxaloacetate -> H+ + CoA + Citrate | mitochondrion | 2.3.3.1, 2.3.3.16, 2.3.3.3 | CS or CS | 16006620, 9933076
Aconitate Hydratase | Citrate <-> Isocitric Acid | mitochondrion | 4.2.1.3 | ACO2 or ACO1 | 10419470, 17244191, 17244192
Isocitrate Dehydrogenase (NAD+) | NAD+ + Isocitric Acid -> 2-Oxoglutarate + NADH + CO2 | mitochondrion | 1.1.1.41 | (IDH3G and IDH3B and IDH3A) or (IDH3B and IDH3G and IDH3A) or (IDH3B and IDH3G and IDH3A) or (IDH3B and IDH3G and IDH3A) or (IDH3G and IDH3A and IDH3B) or (IDH3G and IDH3A and IDH3B) | 10601238, 14555658
2-Oxoglutarate Dehydrogenase | 2-Oxoglutarate + NAD+ + CoA -> NADH + CO2 + Succinyl Coenzyme A | mitochondrion | 1.2.1.52, 1.2.4.2, 1.8.1.4 | (OGDH and DLD and PDHX and DLST) or (OGDH and DLD and PDHX and DLST) | 1542694
Succinate- Coenzyme A Ligase (GDP-Forming) | CoA + GTP + Succinate <-> Orthophosphate + GDP + Succinyl Coenzyme A | mitochondrion | 6.2.1.4 | SUCLG1 and SUCLG2 | 9765291
Succinate- Coenzyme A Ligase (ADP-Forming) | CoA + ATP + Succinate <-> ADP + Orthophosphate + Succinyl Coenzyme A | mitochondrion | 6.2.1.5 | SUCLG1 and SUCLA2 | 9765291
Isocitrate Dehydrogenase (NADP+) | NADP+ + Isocitric Acid <-> NADPH + 2-Oxoglutarate + CO2 | mitochondrion | 1.1.1.42 | IDH2 | 12234803, 8187868
L-Alanine:2-Oxoglutarate Aminotransferase | 2-Oxoglutarate + L-Alanine <-> L-Glutamate + Pyruvate | mitochondrion | 2.6.1.2 | GPT2 or GPT | 15663181, 2088925, 454616
Succinate:Ubiquinone Oxidoreductase | Ubiquinone-10 + Succinate -> Ubiquinol-10 + Fumarate | mitochondrion | 1.3.5.1 | SDHA and SDHB and SDHC and SDHD | 2843227
Malate Dehydrogenase, Peroxisomal | NAD+ + (S)-Malate <-> H+ + NADH + Oxaloacetate | peroxisome | - | - | 17173541
Aconitase | Citrate <-> Isocitric Acid | cytosol | 4.2.1.3 | IREB2 or ACO1 | 10419470, 17244191, 17244192
Isocitrate Dehydrogenase (NADP) | NADP+ + Isocitric Acid -> NADPH + 2-Oxoglutarate + CO2 | cytosol | 1.1.1.42 | IDH1 | 10521434
Fumarase | H2O + Fumarate <-> (S)-Malate | cytosol | 4.2.1.2 | FH | -
Citrate Lyase | Citrate -> Acetate + Oxaloacetate | cytosol | 4.1.3.6 | CLYBL or CLYBL | 11741334

Genes: ACLY, ACO2, ACO1, OGDH, DLD, PDHX, DLST, CS, FH, IDH3G, IDH3B, IDH3A, IDH1, IDH2, MDH2, MDH1, SDHA, SDHD, SDHC, SDHB, SUCLG1, SUCLG2, SUCLA2, GPT2, GPT, IREB2, CLYBL, MDH1B